Text mining of the figure suggests these Homo sapiens genes: MTOR, BAD, HMGB3

Caption: A schematic illustration of circ-0001313’s role in colon and lung cancer development. Circ-0001313 acts as a sponge for miR-510-5p in colon cancer (left), increasing AKT2 levels and the P13K/AKT pathway activation. This activation affects Bcl-1, Bcl-2, and Bcl-3, as well as Bad, promoting cell proliferation while reducing apoptosis via mTOR signaling. Circ-0001313 sponges miR-452 in lung cancer (right), leading to the overexpression of HMGB3, which enhances the phosphorylation of the Ras/Raf/MEK/ERK signaling cascade, thereby boosting tumor cell motility and invasion in response to extracellular signals
Paper: Crosstalk between circRNAs and the MAPK signaling pathway in cancer progression. Mohammad Zahedi, et al. Discov Oncol. 2026 Dec;17(NA). PMC13190883, F3
Pathway figure: Schematic illustration of circ-0001313’s role in colon and lung cancer development
